MNXR134570: erythromycin-B,NADPH:oxygen oxidoreductase (12-hydroxylating)

Reaction: erythromycin B = erythromycin A
Not balanced or not checked.
EC numbers: 1.14.13.154 (erythromycin 12 hydroxylase)

The same reaction in each source database:
- ModelSEED rxn03810 (erythromycin-B,NADPH:oxygen oxidoreductase (12-hydroxylating); R05521): Abomacetin = Erythromycin B
